Diseases of mitotic cell cycle

Organism: Homo sapiens
Source: Reactome R-HSA-9675126

Parent pathway: Disease
Child pathways:
- Aberrant regulation of mitotic cell cycle due to RB1 defects
- Diseases of Telomere Maintenance

Diseases of mitotic cell cycle are caused by mutations in cell cycle regulators (Collins and Garrett 2005, Diaz-Moralli et al. 2013), such as retinoblastoma protein RB1 (Classon and Harlow 2002), as well as proteins involved in telomere maintenance, such as ATRX and DAXX (Sarek et al. 2015). These diseases mainly include different types of cancer, hereditary syndromes such as dyskeratosis congenita that may predispose affected patients to cancer, and neurodegenerative diseases (Webber et al. 2005).
PMID: 23356980, 12459729, 15964238, 26581521, 15936057

Genes (sub-pathways included) (38): ANAPC1, ANAPC10, ANAPC11, ANAPC15, ANAPC16, ANAPC2, ANAPC4, ANAPC5, ANAPC7, ATRX, CCND1, CCND2, CCND3, CCNE1, CCNE2, CDC16, CDC23, CDC26, CDC27, CDK2, CDK4, CDK6, CDKN1A, CDKN1B, CDKN1C, DAXX, E2F1, E2F2, E2F3, FZR1, RB1, SKP2, TFDP1, TFDP2, UBE2C, UBE2D1, UBE2E1, UBE2S